NIK-dependent p100 processing into p52 with RelB binding and IkBd degradation, mass action, SBML 2v4 (BioModels BIOMD0000000871)

Organism: Homo sapiens
Publication: PMID 31048505, doi:10.1073/pnas.1816000116

This model represents NIK-dependent p100 processing into p52 followed by binding to RelB and NIK-dependent IkBd degradation. This model assesses the impact of substrate complex competition on RelB-p52.

Compartments: compartment (size 1)

Species
- p100: initial 0; UniProt Q00653 NFKB2
- p52: initial 0; UniProt Q00653 NFKB2
- NIK: initial 10; UniProt Q99558 MAP3K14
- IkBd: initial 0; UniProt Q00653 NFKB2
- IkBd:NIK: symbol IkBd_NIK; initial 0; UniProt Q00653 NFKB2; UniProt Q99558 MAP3K14
- p100:NIK: symbol p100_NIK; initial 0; UniProt Q00653 NFKB2; UniProt Q99558 MAP3K14
- RelB: initial 0; UniProt Q01201 RELB
- RelB:p52: symbol RelB_p52; initial 0; UniProt Q00653 NFKB2; UniProt Q01201 RELB

Reactions
1. p100 mRNA Expressions: (nothing) => p100
   rate = compartment * Canonical_pathway_activation_1(Kd, canon, k)
   with Kd = 50, k = 1000
   NCIT:C18888
2. p100 processing: p100:NIK => p52 + NIK
   rate = compartment * k1 * p100_NIK
   with k1 = 0.05
   GO:0006397
3. p52 degradation: p52 => (nothing)
   rate = compartment * k1 * p52
   with k1 = 0.0228
   NCIT:C61559
4. p100 degradation: p100 => (nothing)
   rate = compartment * k1 * p100
   with k1 = 0.00038
   NCIT:C61559
5. p100 dimerization: 2 p100 <=> IkBd
   rate = compartment * (k1 * p100^2 - k2 * IkBd)
   with k1 = 1.6e-05, k2 = 0.00024
   NCIT:C97201
6. IkBd degradation: IkBd => (nothing)
   rate = compartment * k1 * IkBd
   with k1 = 0.00038
   NCIT:C61559
7. IkBd degradation by NIK: IkBd:NIK => NIK
   rate = compartment * k1 * IkBd_NIK
   with k1 = 0.05
   NCIT:C61559
8. p100 NIK binding: p100 + NIK <=> p100:NIK
   rate = compartment * (k1 * p100 * NIK - k2 * p100_NIK)
   with k1 = 0.005, k2 = 0.00024
   GO:0003729
9. IkBd NIK binding: IkBd + NIK <=> IkBd:NIK
   rate = compartment * (k1 * IkBd * NIK - k2 * IkBd_NIK)
   with k1 = 0.005, k2 = 0.00024
   GO:0003729
10. RelB Expression: (nothing) => RelB
   rate = compartment * Canonical_pathway_activation_1(Kd, canon, k)
   with Kd = 50, k = 42
   NCIT:C18888
11. RelB p52 Binding: RelB + p52 <=> RelB:p52
   rate = compartment * (k1 * RelB * p52 - k2 * RelB_p52)
   with k1 = 0.00096, k2 = 0.00144
   GO:0003729
12. RelB:p52 degradation: RelB:p52 => (nothing)
   rate = compartment * k1 * RelB_p52
   with k1 = 0.00038
   NCIT:C61559
13. RelB degradation: RelB => (nothing)
   rate = compartment * k1 * RelB
   with k1 = 0.0228
   NCIT:C61559

Functions
- Canonical_pathway_activation_1(Kd, canon, k) = k * canon / (Kd + canon)

Parameters
canon = 1